2-(sec-butyl)-4,5-dihydrothiazole
Mus musculus, Comparative Toxicogenomics Database, MeSH C049351

2-(sec-butyl)-4,5-dihydrothiazole results in increased activity of protein:
- Tas2r143 (PMID 29347925)

Effects on cell and tissue processes:
- 2-(sec-butyl)-4,5-dihydrothiazole results in increased cAMP biosynthetic process, in Olfactory Receptor Neurons (PMID 9243606)
- 2-(sec-butyl)-4,5-dihydrothiazole results in increased cAMP catabolic process, in Vomeronasal Organ (PMID 9243606)
- 2-(sec-butyl)-4,5-dihydrothiazole results in increased positive regulation of behavioral fear response (PMID 29347925)
- 2-(sec-butyl)-4,5-dihydrothiazole results in increased positive regulation of cytosolic calcium ion concentration, in Enteroendocrine Cells, Cell Line, Tumor (PMID 29347925)
- 2-(sec-butyl)-4,5-dihydrothiazole results in increased positive regulation of neuronal signal transduction, in Olfactory Pathways, Ganglia, Sensory, Neurons (PMID 29347925)
